# (+)-thujan-3-ol dehydrogenase
EC 1.1.1.323
Class: Oxidoreductases > Acting on the CH-OH group of donors > With NAD+ or NADP+ as acceptor
Systematic name: (+)-thujan-3-ol:NAD(P)+ oxidoreductase
Also called: d-3-thujanol dehydrogenase; TDH

[Reaction]
- (+)-thujan-3-ol + NAD(P)+ = (+)-thujan-3-one + NAD(P)H + H+

[Reactions in KEGG]
- (+)-Thujan-3-ol + NAD+ <=> (+)-Thujan-3-one + NADH + H+ (R09986)
- (+)-Thujan-3-ol + NADP+ <=> (+)-Thujan-3-one + NADPH + H+ (R09987)

[Substrates]
- (+)-thujan-3-ol; NAD+; NADP+

[Products]
- (+)-thujan-3-one; NADH; NADPH; H+

[Comment]
- Isolated from the plant Tanacetum vulgare (tansy). NADH is preferred to NADPH.

[History]
- EC 1.1.1.323 created 2012

[References]
- Croteau et al. Substrate specificity of monoterpenol dehydrogenases from Foeniculum vulgare and Tanacetum vulgare. Phytochemistry 19:1343-1347 (1980)
